ZNF134 (Homo sapiens): relations recorded in Comparative Toxicogenomics Database

ZNF134 is affected by N(alpha)-methyl-L-tryptophan [PMID 31054353]; aristolochic acid A [PMID 33212167]; benzo[a]pyrene [PMID 27901495]; butanal [PMID 26079696]; copper(II) sulfate [PMID 19549813]; disodium selenite [PMID 18175754]; doxorubicin [PMID 29803840]; formaldehyde [PMID 20655997]; geraniol [PMID 27683099]; propanal [PMID 26079696]; silicon dioxide [PMID 25351596]; sodium arsenite [PMID 34032870]; testosterone [PMID 33359661].